Left side:
- (11R,12S)-epoxy-(5Z,8Z,14Z)-eicosatrienoate [(11R,12S)-EET(1−)]: CHEBI:131970; formula C20H31O3, charge -1; SMILES CCCCC/C=C\C[C@@H]1O[C@@H]1C/C=C\C/C=C\CCCC(=O)[O-]
- H2O [water]: CHEBI:15377; formula H2O, charge 0; SMILES O
Right side:
- (11S,12S)-dihydroxy-(5Z,8Z,14Z)-eicosatrienoate [(5Z,8Z,11S,12S,14Z)-11,12-dihydroxyicosatrienoate]: CHEBI:138005; formula C20H33O4, charge -1; SMILES CCCCC/C=C\C[C@H](O)[C@@H](O)C/C=C\C/C=C\CCCC(=O)[O-]
Reaction SMILES (left to right): CCCCC/C=C\C[C@@H]1O[C@@H]1C/C=C\C/C=C\CCCC(=O)[O-].[H]O[H]>>CCCCC/C=C\C[C@H](O)[C@@H](O)C/C=C\C/C=C\CCCC(=O)[O-]
Status: approved, chemically balanced.

Enzymes curated in Swiss-Prot (3 proteins, 3 organisms):
- Mus musculus (Mouse): Ephx2, Bifunctional epoxide hydrolase 2 (P34914; physiological direction left-to-right; experimental; PMID:7840649)
- Homo sapiens (Human): EPHX2, Bifunctional epoxide hydrolase 2 (P34913; physiological direction left-to-right; by similarity)
- Rattus norvegicus (Rat): Ephx2, Bifunctional epoxide hydrolase 2 (P80299; physiological direction left-to-right; by similarity)

Literature: PMID:7840649

These participants make up RHEA:54004: (11R,12S)-epoxy-(5Z,8Z,14Z)-eicosatrienoate + H2O = (11S,12S)-dihydroxy-(5Z,8Z,14Z)-eicosatrienoate
Gene Ontology function: GO:0004301 epoxide hydrolase activity
Specific form of: 11,12-epoxy-(5Z,8Z,14Z)-eicosatrienoate + H2O = 11,12-dihydroxy-(5Z,8Z,14Z)-eicosatrienoate (RHEA:44044)
